Kinetic measurements of one enzymatic reaction
Pyrococcus horikoshii: mannosyl-3-phosphoglycerate synthase (EC 2.4.1.217), mngA (O58689). Source: Pathway for the synthesis of mannosylglycerate in the hyperthermophilic archaeon Pyrococcus horikoshii. Biochemical and genetic characterization of key enzymes (PMID 11562374).
  - forward direction; cofactor Mg2+; rate law Michaelis-Menten; recombinant; pH 7.6, 98 °C; Km(GDPmannose) 0.00017 M, concentration(GDPmannose) 0.0001 to 0.005 M, concentration(Mg2+) 0.01 M, concentration(Glycerate 3-phosphate) 0.005 M, Vmax 0.0031 mol s^-1 g^-1
  - forward direction; cofactor Mg2+; rate law Michaelis-Menten; recombinant; pH 7.6, 98 °C; Vmax 0.0031 mol s^-1 g^-1, concentration(Glycerate 3-phosphate) 0.0001 to 0.005 M, concentration(Mg2+) 0.01 M, concentration(GDPmannose) 0.005 M, Km(Glycerate 3-phosphate) 0.00014 M
  - forward direction; cofactor Mg2+

Reaction: Glycerate 3-phosphate + GDPmannose <-> GDP + 2-(alpha-D-Mannosyl)-3-phosphoglycerate (SABIO-RK)